Pregnenolone Carbonitrile
Rodentia, Comparative Toxicogenomics Database, MeSH D011285

Pregnenolone Carbonitrile results in increased expression of mRNA:
- CYP3A2 (PMID 21402137)

Pregnenolone Carbonitrile results in increased activity of protein:
- NR1I2 (PMID 21402137)

Interactions in context:
- N-Methyl-3,4-methylenedioxyamphetamine inhibits the reaction [Pregnenolone Carbonitrile results in increased expression of CYP3A2 mRNA] (PMID 21402137)
- Pregnenolone Carbonitrile binds to and results in increased activity of NR1I2 protein (PMID 16054614)
